# ADGRA signalling
Organism: Homo sapiens
Source: CellChatDB v2

Ligand -> receptor pairs (+ joins subunits):
1. SDC1 -> ADGRA2 (cell-cell contact; PMID 31462748)
2. SDC2 -> ADGRA2 (cell-cell contact; PMID 31462748)
3. ITGAV+ITGB3 -> ADGRA2 (cell-cell contact; PMID 31462748)

Ligand-side genes: ITGAV (Integrin alpha-V); ITGB3 (Integrin beta-3); SDC1 (Syndecan-1); SDC2 (Syndecan-2)
Receptor genes: ADGRA2 (Adhesion G protein-coupled receptor A2)